Pathway figure: Subcellular localization of the MRH-containing proteins
Paper: Mannose 6-Phosphate Receptor Homology (MRH) Domain-Containing Lectins in the Secretory Pathway. Alicia C. Castonguay, et al. Biochim Biophys Acta. ;1810(9):815-826. PMC3150748, F1
Candidate Homo sapiens genes, from OCR of the figure and alias matching: OS9

Caption: Subcellular localization of the MRH-containing proteins. Glucosidase II, XTP3-B, and OS-9 are resident, soluble ER proteins that recognize high mannose-type N-glycans, whereas GlcNAc-phosphotransferase is enriched in early Golgi compartments. The MPRs are relatively long-lived (half-life ~20 hrs) proteins that cycle continuously between the TGN, endosomal compartments, and the cell surface [], an itinerary that requires the recognition of specific motifs in their cytosolic tail by various cytosolic adaptor molecules (reviewed in [, ]). In early Golgi compartments, acquisition of the Man-6-P tag on newly synthesized lysosomal enzymes occurs in two steps (see text). The MPRs bind specifically to Man-6-P tagged acid hydrolases in the TGN, and the resulting receptor-enzyme complex is transported to endosomal compartments. Upon acidification of the late endosome, the MPRs dissociate from their cargo and traffic back to the TGN or to the cell surface, where the CI-MPR, but not the CD-MPR, can internalize various Man-6-P and non-Man-6-P containing ligands [, , ]. For simplicity, the MPRs are depicted as dimeric green balls in the cell. On the cell surface the CI-MPR is shown as a dimer consisting of 15 repeating grey balls with the three Man-6-P binding domains highlighted in green. The GlcNAc moiety of phosphodiesters on lysosomal enzymes is indicated by a red square.
